EC 3.5.1.23: ceramidase (BRENDA) (part 10 of 10)
Reaction: a ceramide + H2O = a carboxylate + sphingosine

Protein in Aspergillus oryzae RIB40: AO090001000449 (Q2UN98) (gene asahA) [Tada 2009]
Substrates and products in Aspergillus oryzae RIB40: C24-ceramide + H2O <=> C24 fatty acid + sphingosine [Tada 2009]; hexadecanoyl-ceramide + H2O <=> hexadecanoate + sphingosine (i.e. C16-ceramide) [Tada 2009]; N-[12-[(7-nitro-2-1,3-benzoxadiazol-4-yl)amino]lauroyl]-sphingosine + H2O <=> N-12-[(7-nitro-2-1,3-benzoxadiazol-4-yl)amino]laurate + sphingosine (i.e. C12-NBD-ceramide) [Tada 2009]; octadecanoyl-ceramide + H2O <=> octadecanoate + sphingosine (i.e. C18-ceramide) [Tada 2009]
Metals and ions in Aspergillus oryzae RIB40: Cu2+ (activate about 18% at 5 mM) [Tada 2009]; Zn2+, and EDTA have little effect on the activity [Tada 2009]
Activators (+) in Aspergillus oryzae RIB40: cardiolipin [Tada 2009]; phosphatidylethanolamine and phosphatidylcholine have little effect on the activity regardless of the concentration [Tada 2009]; phosphatidylglycerol [Tada 2009]; phosphatidylserine [Tada 2009]
Inhibitors (-) in Aspergillus oryzae RIB40: Ca2+ (15% inhibition at 5 mM) [Tada 2009]; Hg2+ (50% inhibition at 5 mM) [Tada 2009]; Mg2+ (10% inhibition at 5 mM) [Tada 2009]; Mn2+ (25-30% inhibition at 5 mM) [Tada 2009]; phosphate (80% inhibition at 100 mM) [Tada 2009]
KM in Aspergillus oryzae RIB40: Michaelis-Menten kinetics [Tada 2009]; 0.00332 mM for N-[12-[(7-nitro-2-1,3-benzoxadiazol-4-yl)amino]lauroyl]-sphingosine (pH 4.0, 40°C) [Tada 2009]
Subunits in Aspergillus oryzae RIB40: x * 97000, recombinant enzyme, SDS-PAGE [Tada 2009]
Molecular weight in Aspergillus oryzae RIB40: 97000 Da (x * 97000, recombinant enzyme, SDS-PAGE) [Tada 2009]
pH optimum in Aspergillus oryzae RIB40: 4 (hydrolysis reaction) [Tada 2009]; 5 (synthesis reaction, with NBD-dodecanoic acid and sphingosine as substrates) [Tada 2009]
pH range in Aspergillus oryzae RIB40: 3-7 (activity range of neutral CDase, profile overview) [Tada 2009]
Temperature optimum in Aspergillus oryzae RIB40: 40 °C (hydrolysis and synthesis reactions) [Tada 2009]
Cloning in Aspergillus oryzae RIB40: gene asahA, DNA and amino acid sequence determination and analysis, overexpression of HA- and His6-tagged neutral CDase in Aspergillus oryzae [Tada 2009]
Purification in Aspergillus oryzae RIB40: recombinant HA- and His6-tagged AsahA 90fold from Aspergillus oryzae [Tada 2009]
Names used in Aspergillus oryzae RIB40: AsahA [Tada 2009]; CDase [Tada 2009]; neutral CDase [Tada 2009]; neutral ceramidase [Tada 2009]

Protein in Laodelphax striatellus: R4N4U2 [Ito 2014, Zhou 2013]
Reaction and mechanism in Laodelphax striatellus: a ceramide + H2O = a carboxylate + sphingosine (neutral CDase contains a zinc ion in the active site that functions as a catalytic center, and the hydrolysis of the N-acyl linkage in ceramide proceeds through a mechanism that is similar to that described for zinc-dependent carboxypeptidase, reaction mechanism, overview) [Ito 2014]
Substrates and products in Laodelphax striatellus: the enzyme has broad substrate specificity with preference for ceramides with a medium acyl-chain or a mono unsaturated long acyl-chain. The enzyme prefers ceramides with unsaturated acyl-chains over ceramides with saturated acyl-chains of the same length, and it does not use phytoceramides as substrates, suggesting that LsnCer is a ceramide-specific ceramidase [Zhou 2013]; N-arachidoyl-D-erythro-sphingosine + H2O -> arachidonate + D-erythro-sphingosine (low activity) [Zhou 2013]; N-hexanoyl-D-erythro-sphingosine + H2O -> hexanoate + D-erythro-sphingosine [Zhou 2013]; N-lauroyl-D-erythro-sphingosine + H2O -> laurate + D-erythro-sphingosine (best substrate) [Zhou 2013]; N-lignoceroyl-D-erythro-sphingosine + H2O -> lignocerate + D-erythro-sphingosine (low activity) [Zhou 2013]; N-nervonoyl-D-erythro-sphingosine + H2O -> nervonoate + D-erythro-sphingosine [Zhou 2013]; N-oleoyl-D-erythro-sphingosine + H2O -> oleate + D-erythro-sphingosine [Zhou 2013]; N-palmitoyl-D-erythro-sphingosine + H2O -> palmitate + D-erythro-sphingosine [Zhou 2013]; N-stearoyl-D-erythro-sphingosine + H2O -> stearate + D-erythro-sphingosine (low activity) [Zhou 2013]
Metals and ions in Laodelphax striatellus: Zn2+ (neutral CDase contains a zinc ion in the active site that functions as a catalytic center) [Ito 2014]; Fe2+ (20% inhibition at 5 mM) [Zhou 2013]; Zn2+ (80% inhibition at 5 mM) [Zhou 2013]
Activators (+) in Laodelphax striatellus: infection with the rice strip virus or treatment with insecticides significantly increase LsnCer mRNA expression and its enzymatic activity in Laodelphax striatellus [Zhou 2013]
Function in Laodelphax striatellus: evolution (ceramidases are classified into three distinct groups, acid (Asah1), neutral (Asah2), and alkaline (Asah3) CDases, based on their primary structure and optimum pH. Acid CDase catabolizes ceramide in lysosomes and is found only in vertebrates. In contrast, the distribution of neutral and alkaline CDases is broad, with both being found in species ranging from lower eukaryotes to mammals; however, only neutral CDase is found in prokaryotes, including some pathogenic bacteria. Neutral CDase is thought to have gained a specific domain (mucin box) in the N-terminal region after the vertebrate split, allowing the enzyme to be stably expressed at the plasmamembrane as a type II membrane protein. Molecular evolution of neutral ceramidase acquiring a mucin box, overview) [Ito 2014]; enzyme structure-function relationship, overview. The enzyme contains a signal/anchor sequence but no mucin box [Ito 2014]; physiological function (LsnCer is a bona fide neutral ceramidase that may have a role in adaption of Laodelphax striatellus to environmental stresses) [Zhou 2013]
Expression in Laodelphax striatellus: up-regulated (infection with the rice strip virus or treatment with insecticides significantly increase LsnCer mRNA expression and its enzymatic activity in Laodelphax striatellus, quantitative real time PCR enzyme expression analysis) [Zhou 2013]
Subunits in Laodelphax striatellus: x * 79300, about, sequence calculation [Zhou 2013]
Molecular weight in Laodelphax striatellus: 79300 Da (x * 79300, about, sequence calculation) [Zhou 2013]
pH optimum in Laodelphax striatellus: 8 [Ito 2014, Zhou 2013]
Temperature optimum in Laodelphax striatellus: 37 °C [Zhou 2013]
Cloning in Laodelphax striatellus: DNA and amino acid determination, phylogenetic tree [Ito 2014]; DNA and amino acid sequence determination and analysis, recombinant overexpression in Trichopulsia ni High Five cell membranes via baculoviral transfection, expression of GFP-tagged enzyme [Zhou 2013]
Purification in Laodelphax striatellus: recombinant enzyme from Trichopulsia ni High Five cell membranes [Zhou 2013]
Names used in Laodelphax striatellus: CDase [Ito 2014]; neutral ceramidase [Ito 2014, Zhou 2013]; LsnCer [Zhou 2013]; nCDase [Zhou 2013]

Protein in Oryza sativa: studied in [Pata 2008, Ito 2014]
Reaction and mechanism in Oryza sativa: a ceramide + H2O = a carboxylate + sphingosine (neutral CDase contains a zinc ion in the active site that functions as a catalytic center, and the hydrolysis of the N-acyl linkage in ceramide proceeds through a mechanism that is similar to that described for zinc-dependent carboxypeptidase, reaction mechanism, overview) [Ito 2014]
Natural substrates and products in Oryza sativa: ceramide + H2O -> sphingosine + fatty acid [Pata 2008]
Substrates and products in Oryza sativa: D-erythro-C12-4-nitrobenzo-2-oxa-1,3-diazole-ceramide + H2O -> D-erythro-sphingosine + ? (substrate activity assay) [Pata 2008]; D-erythro-C12-4-nitrobenzo-2-oxa-1,3-diazole-phytoceramide + H2O -> D-erythro-sphingosine + ? (substrate activity assay) [Pata 2008]; palmitoyl sphingosine + H2O -> palmitate + sphingosine (substrate activity assay) [Pata 2008]
Metals and ions in Oryza sativa: Ca2+ (enhances activity) [Pata 2008]; Fe2+ (inhibits activity) [Pata 2008]; Mg2+ (enhances activity) [Pata 2008]; Mn2+ (enhances activity) [Pata 2008]; Zn2+ (enhances activity) [Pata 2008]; Zn2+ (neutral CDase contains a zinc ion in the active site that functions as a catalytic center) [Ito 2014]
KM in Oryza sativa: 0.03934 mM for D-erythro-C12-4-nitrobenzo-2-oxa-1,3-diazole-ceramide (apparent KM) [Pata 2008]
Function in Oryza sativa: evolution (ceramidases are classified into three distinct groups, acid (Asah1), neutral (Asah2), and alkaline (Asah3) CDases, based on their primary structure and optimum pH. Acid CDase catabolizes ceramide in lysosomes and is found only in vertebrates. In contrast, the distribution of neutral and alkaline CDases is broad, with both being found in species ranging from lower eukaryotes to mammals; however, only neutral CDase is found in prokaryotes, including some pathogenic bacteria. Neutral CDase is thought to have gained a specific domain (mucin box) in the N-terminal region after the vertebrate split, allowing the enzyme to be stably expressed at the plasmamembrane as a type II membrane protein. Molecular evolution of neutral ceramidase acquiring a mucin box, overview) [Ito 2014]; enzyme structure-function relationship, overview. The enzyme contains a signal/anchor sequence but no mucin box [Ito 2014]
Localisation in Oryza sativa: endoplasmic reticulum [Pata 2008]; Golgi apparatus [Pata 2008]
Molecular weight in Oryza sativa: 87000 Da (determined by SDS-PAGE and Western blot analysis, signal between 75 and 100 kDa) [Pata 2008]
pH optimum in Oryza sativa: 5.7-6 [Ito 2014]
pH range in Oryza sativa: 5.7-6 [Pata 2008]
Temperature optimum in Oryza sativa: 37 °C (activity assay) [Pata 2008]
Cloning in Oryza sativa: into the yeast expression vector pYES2/CT [Pata 2008]; DNA and amino acid determination, phylogenetic tree [Ito 2014]
Names used in Oryza sativa: ceramidase [Pata 2008]; OsCDase [Pata 2008]; CDase [Ito 2014]; neutral ceramidase [Ito 2014]

Protein in Cavia porcellus: studied in [Yada 1995]
Substrates and products in Cavia porcellus: linoleoylsphingosine + H2O -> linoleic acid + sphingosine [Yada 1995]; N-oleoylsphingosine + H2O -> oleic acid + sphingosine [Yada 1995]; N-palmitoylsphingosine + H2O -> palmitic acid + sphingosine [Yada 1995]
Inhibitors (-) in Cavia porcellus: lysophosphatidic acid (isoenzyme I only) [Yada 1995]; no inhibition by phosphatidylethanolamine, phosphatidylinositol, phosphatidylglycerol [Yada 1995]; phosphatidylcholine [Yada 1995]; sphingomyelin [Yada 1995]; sphingosine [Yada 1995]
Specific activity in Cavia porcellus: 2.04 µmol/min/mg (isoenzyme II) [Yada 1995]; 5.72 µmol/min/mg (isoenzyme I) [Yada 1995]
Source tissue in Cavia porcellus: skin (epidermal sheets) [Yada 1995]
Molecular weight in Cavia porcellus: 62000 Da (isoenzyme II, gel filtration) [Yada 1995]; 150000 Da (isoenzyme I, gel filtration, SDS-PAGE) [Yada 1995]
pH optimum in Cavia porcellus: 7-10 (isoenzyme I) [Yada 1995]; 8-9 (isoenzyme II) [Yada 1995]
Purification in Cavia porcellus: 1133.54fold, isoenzyme I, 404.32fold, isoenzyme II [Yada 1995]

Protein in Nocardia sp.: studied in [Hirabayashi 1988]
Substrates and products in Nocardia sp.: ganglioside + H2O -> lyso-ganglioside + fatty acid (GM1, GM2, GM3; product: corresponding to ganglioside type) [Hirabayashi 1988]
Activators (+) in Nocardia sp.: Ba2+ [Hirabayashi 1988]; Mg2+ [Hirabayashi 1988]; sodium taurodeoxycholate (1 mg/ml) [Hirabayashi 1988]
Inhibitors (-) in Nocardia sp.: Cu2+ (at 10 mM) [Hirabayashi 1988]; EDTA (at 10 mM) [Hirabayashi 1988]; Hg2+ (at 10 mM) [Hirabayashi 1988]; Mn2+ (at 10 mM) [Hirabayashi 1988]; Sn2+ (at 10 mM) [Hirabayashi 1988]; Zn2+ (at 10 mM) [Hirabayashi 1988]
Localisation in Nocardia sp.: membrane [Hirabayashi 1988]
pH optimum in Nocardia sp.: 5.8 [Hirabayashi 1988]
Thermal stability in Nocardia sp.: 45 °C (stable below 45°C) [Hirabayashi 1988]

Protein in Pseudomonas sp.: studied in [Wu 2007, Cho 2008]
Natural substrates and products in Pseudomonas sp.: broad substrate specificity [Cho 2008]
Substrates and products in Pseudomonas sp.: ceramide + H2O -> ? (substrate with about 30% activity of GM2) [Cho 2008]; ganglioside GM2 + H2O -> ? (sphingolipid, best substrate) [Cho 2008]; N-myristoyl-D-sphingosine + H2O -> ? [Cho 2008]; sphingosine + myristic acid + H2O -> C14-ceramide (at pH 8.0) [Cho 2008]
Metals and ions in Pseudomonas sp.: Ca2+ (stimulates) [Wu 2007]
Specific activity in Pseudomonas sp.: 2.7 µmol/min/mg [Wu 2007]
Cloning in Pseudomonas sp.: expression in Escherichia coli [Wu 2007]
Purification in Pseudomonas sp.: recombinant enzyme, large-scale purification [Wu 2007]
Names used in Pseudomonas sp.: SCDase [Cho 2008]; sphingolipid ceramide N-deacylase [Cho 2008]

Protein in Dictyostelium discoideum: studied in [Ito 2014]
Reaction and mechanism in Dictyostelium discoideum: a ceramide + H2O = a carboxylate + sphingosine (neutral CDase contains a zinc ion in the active site that functions as a catalytic center, and the hydrolysis of the N-acyl linkage in ceramide proceeds through a mechanism that is similar to that described for zinc-dependent carboxypeptidase, reaction mechanism, overview) [Ito 2014]
Metals and ions in Dictyostelium discoideum: Zn2+ (neutral CDase contains a zinc ion in the active site that functions as a catalytic center) [Ito 2014]
Function in Dictyostelium discoideum: evolution (ceramidases are classified into three distinct groups, acid (Asah1), neutral (Asah2), and alkaline (Asah3) CDases, based on their primary structure and optimum pH. Acid CDase catabolizes ceramide in lysosomes and is found only in vertebrates. In contrast, the distribution of neutral and alkaline CDases is broad, with both being found in species ranging from lower eukaryotes to mammals; however, only neutral CDase is found in prokaryotes, including some pathogenic bacteria. Neutral CDase is thought to have gained a specific domain (mucin box) in the N-terminal region after the vertebrate split, allowing the enzyme to be stably expressed at the plasmamembrane as a type II membrane protein. Molecular evolution of neutral ceramidase acquiring a mucin box, overview) [Ito 2014]; enzyme structure-function relationship, overview. The enzyme contains a signal/anchor sequence but no mucin box [Ito 2014]
Localisation in Dictyostelium discoideum: extracellular (the neutral ceramidase is secreted) [Ito 2014]
Post-translational modification in Dictyostelium discoideum: glycoprotein (the enzyme contains N-glycan) [Ito 2014]
pH optimum in Dictyostelium discoideum: 3 [Ito 2014]
Cloning in Dictyostelium discoideum: DNA and amino acid determination, phylogenetic tree [Ito 2014]
Names used in Dictyostelium discoideum: CDase [Ito 2014]; neutral ceramidase [Ito 2014]

Protein in Aspergillus oryzae: ANIA_04245 (Q5B5D5) [Ito 2014]
Reaction and mechanism in Aspergillus oryzae: a ceramide + H2O = a carboxylate + sphingosine (neutral CDase contains a zinc ion in the active site that functions as a catalytic center, and the hydrolysis of the N-acyl linkage in ceramide proceeds through a mechanism that is similar to that described for zinc-dependent carboxypeptidase, reaction mechanism, overview) [Ito 2014]
Metals and ions in Aspergillus oryzae: Zn2+ (neutral CDase contains a zinc ion in the active site that functions as a catalytic center) [Ito 2014]
Function in Aspergillus oryzae: evolution (ceramidases are classified into three distinct groups, acid (Asah1), neutral (Asah2), and alkaline (Asah3) CDases, based on their primary structure and optimum pH. Acid CDase catabolizes ceramide in lysosomes and is found only in vertebrates. In contrast, the distribution of neutral and alkaline CDases is broad, with both being found in species ranging from lower eukaryotes to mammals; however, only neutral CDase is found in prokaryotes, including some pathogenic bacteria. Neutral CDase is thought to have gained a specific domain (mucin box) in the N-terminal region after the vertebrate split, allowing the enzyme to be stably expressed at the plasmamembrane as a type II membrane protein. Molecular evolution of neutral ceramidase acquiring a mucin box, overview) [Ito 2014]; enzyme structure-function relationship, overview. The enzyme contains a signal/anchor sequence but no mucin box [Ito 2014]
Post-translational modification in Aspergillus oryzae: glycoprotein (the enzyme contains N-glycan) [Ito 2014]
pH optimum in Aspergillus oryzae: 4-4.5 [Ito 2014]
Cloning in Aspergillus oryzae: DNA and amino acid determination, phylogenetic tree [Ito 2014]
Names used in Aspergillus oryzae: CDase [Ito 2014]; neutral ceramidase [Ito 2014]

Protein in Dermatophilus congolensis: studied in [Ito 2014]
Reaction and mechanism in Dermatophilus congolensis: a ceramide + H2O = a carboxylate + sphingosine (neutral CDase contains a zinc ion in the active site that functions as a catalytic center, and the hydrolysis of the N-acyl linkage in ceramide proceeds through a mechanism that is similar to that described for zinc-dependent carboxypeptidase, reaction mechanism, overview) [Ito 2014]
Metals and ions in Dermatophilus congolensis: Zn2+ (neutral CDase contains a zinc ion in the active site that functions as a catalytic center) [Ito 2014]
Function in Dermatophilus congolensis: evolution (ceramidases are classified into three distinct groups, acid (Asah1), neutral (Asah2), and alkaline (Asah3) CDases, based on their primary structure and optimum pH. Acid CDase catabolizes ceramide in lysosomes and is found only in vertebrates. In contrast, the distribution of neutral and alkaline CDases is broad, with both being found in species ranging from lower eukaryotes to mammals; however, only neutral CDase is found in prokaryotes, including some pathogenic bacteria. Neutral CDase is thought to have gained a specific domain (mucin box) in the N-terminal region after the vertebrate split, allowing the enzyme to be stably expressed at the plasmamembrane as a type II membrane protein. Molecular evolution of neutral ceramidase acquiring a mucin box, overview) [Ito 2014]; enzyme structure-function relationship, overview. The enzyme contains a signal/anchor sequence but no mucin box [Ito 2014]
Localisation in Dermatophilus congolensis: extracellular (the neutral ceramidase is secreted) [Ito 2014]
Cloning in Dermatophilus congolensis: DNA and amino acid determination, phylogenetic tree [Ito 2014]
Names used in Dermatophilus congolensis: CDase [Ito 2014]; neutral ceramidase [Ito 2014]

Protein in Triticum aestivum: A9YFM2 [Ito 2014]
Reaction and mechanism in Triticum aestivum: a ceramide + H2O = a carboxylate + sphingosine (neutral CDase contains a zinc ion in the active site that functions as a catalytic center, and the hydrolysis of the N-acyl linkage in ceramide proceeds through a mechanism that is similar to that described for zinc-dependent carboxypeptidase, reaction mechanism, overview) [Ito 2014]
Metals and ions in Triticum aestivum: Zn2+ (neutral CDase contains a zinc ion in the active site that functions as a catalytic center) [Ito 2014]
Function in Triticum aestivum: evolution (ceramidases are classified into three distinct groups, acid (Asah1), neutral (Asah2), and alkaline (Asah3) CDases, based on their primary structure and optimum pH. Acid CDase catabolizes ceramide in lysosomes and is found only in vertebrates. In contrast, the distribution of neutral and alkaline CDases is broad, with both being found in species ranging from lower eukaryotes to mammals; however, only neutral CDase is found in prokaryotes, including some pathogenic bacteria. Neutral CDase is thought to have gained a specific domain (mucin box) in the N-terminal region after the vertebrate split, allowing the enzyme to be stably expressed at the plasmamembrane as a type II membrane protein. Molecular evolution of neutral ceramidase acquiring a mucin box, overview) [Ito 2014]; enzyme structure-function relationship, overview. The enzyme contains a signal/anchor sequence but no mucin box [Ito 2014]
Cloning in Triticum aestivum: DNA and amino acid determination, phylogenetic tree [Ito 2014]
Names used in Triticum aestivum: CDase [Ito 2014]; neutral ceramidase [Ito 2014]

Protein in Cricetulus griseus: studied in [Shimizu 2009]
Natural substrates and products in Cricetulus griseus: ceramidase catalyzes the hydrolysis of ceramide to form sphingosine [Shimizu 2009]
Inhibitors (-) in Cricetulus griseus: (1S,2R)-D-erythro-2-(N-myristoylamino)-1-phenyl-1-propanol [Shimizu 2009]
Source tissue in Cricetulus griseus: CHO cell [Shimizu 2009]
Names used in Cricetulus griseus: ceramidase [Shimizu 2009]

Protein in Drosophila melanogaster BL-18012: bwa (Q9VIP7) (gene CG13969) [Yang 2010]
Natural substrates and products in Drosophila melanogaster BL-18012: ceramide + H2O -> sphingosine + fatty acid [Yang 2010]; ceramidases are a group of enzymes that catalyze the hydrolysis of ceramides to generate sphingosine, which is phosphorylated to form sphingosine 1-phosphate [Yang 2010]
Substrates and products in Drosophila melanogaster BL-18012: ceramide + H2O -> sphingosine + fatty acid (ceramidase activity on D-e-C6, D-e-C12, D-e-C16, D-e-C18, and D-e-C24:1-ceramide) [Yang 2010]

Protein in Amorphophallus muelleri: A0A2D1WBF2 [Coant 2019]
Function in Amorphophallus muelleri: evolution (distant homologues from nCDase are found in taxa all over evolution reinforcing a crucial role for ceramide) [Coant 2019]
Names used in Amorphophallus muelleri: nCDase [Coant 2019]; neutral ceramidase [Coant 2019]

Protein in Arabidopsis thaliana Landsberg erecta: TOD1 (Q6DBD7) (gene tod1) [Chen 2015]
Substrates and products in Arabidopsis thaliana Landsberg erecta: C12-NBD-Cer + H2O -> NBD-dodecanoic acid + sphingosine [Chen 2015]

Protein in no activity in Saccharomyces cerevisiae: studied in [Galadari 2006]

Protein in Arabidopsis thaliana Col-0: NCER1 (F4HQM3) [Li 2015]

References:
[Hirabayashi 1988] Hirabayashi, Y.; Kimura, M.; Matsumoto, M.; Yamamoto, K.; Kadowaki, S.; Tochikura, T. A novel glycosphingolipid hydrolyzing enzyme, glycosphingolipid ceramide deacylase, which cleaves the linkage between the fatty acid and sphingosine base in glycosphingolipids (1988), J. Biochem., 103, 1-4.
[Yada 1995] Yada, Y.; Higuchi, K.; Imokawa, G. Purifiction and biochemical characterization of membrane-bound epidermal ceramides from guinea pig skin (1995), J. Biol. Chem., 270, 12677-12684.
[Galadari 2006] Galadari, S.; Wu, B.X.; Mao, C.; Roddy, P.; El Bawab, S.; Hannun, Y.A. Identification of a novel amidase motif in neutral ceramidase (2006), Biochem. J., 393, 687-695.
[Wu 2007] Wu, B.X.; Snook, C.F.; Tani, M.; Buellesbach, E.E.; Hannun, Y.A. Large-scale purification and characterization of recombinant Pseudomonas ceramidase: regulation by calcium (2007), J. Lipid Res., 48, 600-608.
[Cho 2008] Cho, K.W. Bioluminescent assay for sphingolipid ceramide N-deacylase using Vibrio harveyi dark mutant M-17 (2008), J. Microbiol., 46, 585-589.
[Shimizu 2009] Shimizu, M.; Tada, E.; Makiyama, T.; Yasufuku, K.; Moriyama, Y.; Fujino, H.; Nakamura, H.; Murayama, T. Effects of ceramide, ceramidase inhibition and expression of ceramide kinase on cytosolic phospholipase A2alpha; additional role of ceramide-1-phosphate in phosphorylation and Ca2+ signaling (2009), Cell. Signal., 21, 440-447.
[Pata 2008] Pata, M.O.; Wu, B.X.; Bielawski, J.; Xiong, T.C.; Hannun, Y.A.; Ng, C.K. Molecular cloning and characterization of OsCDase, a ceramidase enzyme from rice (2008), Plant J., 55, 1000-1009.
[Yang 2010] Yang, Q.; Gong, Z.J.; Zhou, Y.; Yuan, J.Q.; Cheng, J.; Tian, L.; Li, S.; Lin, X.D.; Xu, R.; Zhu, Z.R.; Mao, C. Role of Drosophila alkaline ceramidase (Dacer) in Drosophila development and longevity (2010), Cell. Mol. Life Sci., 67, 1477-1490.
[Tada 2009] Tada, S.; Matsushita-Morita, M.; Suzuki, S.; Kusumoto, K.; Kashiwagi, Y. Characterization of a neutral ceramidase orthologue from Aspergillus oryzae (2009), FEMS Microbiol. Lett., 298, 157-165.
[Ito 2014] Ito, M.; Okino, N.; Tani, M. New insight into the structure, reaction mechanism, and biological functions of neutral ceramidase (2014), Biochim. Biophys. Acta, 1841, 682-691.
[Zhou 2013] Zhou, Y.; Lin, X.W.; Zhang, Y.R.; Huang, Y.J.; Zhang, C.H.; Yang, Q.; Li, H.Y.; Yuan, J.Q.; Cheng, J.A.; Xu, R.; Mao, C.; Zhu, Z.R. Identification and biochemical characterization of Laodelphax striatellus neutral ceramidase (2013), Insect Mol. Biol., 22, 366-375.
[Chen 2015] Chen, L.Y.; Shi, D.Q.; Zhang, W.J.; Tang, Z.S.; Liu, J.; Yang, W.C. The Arabidopsis alkaline ceramidase TOD1 is a key turgor pressure regulator in plant cells (2015), Nat. Commun., 6, 6030.
[Coant 2019] Coant, N.; Hannun, Y.A. Neutral ceramidase advances in mechanisms, cell regulation, and roles in cancer (2019), Adv. Biol. Regul., 71, 141-146 .
[Li 2015] Li, J.; Bi, F.C.; Yin, J.; Wu, J.X.; Rong, C.; Wu, J.L.; Yao, N. An Arabidopsis neutral ceramidase mutant ncer1 accumulates hydroxyceramides and is sensitive to oxidative stress (2015), Front. Plant Sci., 6, 460 .